Thermodynamics of the reactions of alanine racemase (EC 5.1.1.1), NIST TECRDB

L-alanine(aq) = D-alanine(aq)
  Wood W.A.; Gunslaus I.C.; J. Biol. Chem.; 190 403 (1951). Method: enzymatic assay and manometry. Buffer: phosphate (0.011 mol dm-3).
  - K' 1, T 310.15 K, pH 8.1, rating B
L-alanine(aq) = D-alanine(aq)
  85BAD/WAL Method: spectrophotometry.
  - K' 0.8, T 310.15 K, pH 9, rating B
L-alanine(aq) = D-alanine(aq)
  Marr A.G.; Wilson P.W.; Arch. Biochem. Biophys.; 49 424 (1954). Method: enzymatic assay. Buffer: Tris (0.067 mol dm-3).
  - K' 1, T 307.15 K, pH 8, rating B
L-alanine(aq) = D-alanine(aq)
  03WAT/YAM Method: chromatography.
  - K' 1.1, T 310.15 K, pH 9, rating A
L-alanine(aq) = D-alanine(aq)
  Wasserman S.A.; Daub E.; Grisafi P.; Botstein D.; Walsh C.T.; Biochemistry; 23 5182 (1984). Method: spectrophotometry.
  - K' 1.01, T 310.15 K, pH 9.2, rating C
L-alanine(aq) = D-alanine(aq)
  Wasserman S.A.; Daub E.; Grisafi P.; Botstein D.; Walsh C.T.; Biochemistry; 23 5182 (1984). Method: enzymatic assay and spectrophotometry. Buffer: Ches (0.1 mol dm-3).
  - K' 1, T 310.15 K, pH 9.2, rating B
L-alanine(aq) = D-alanine(aq)
  Thorne C.B.; Gomez C.G.; Housewright R.D.; J. Bacteriol.; 69 357 (1955). Method: manometry and enzymatic assay. Buffer: phosphate (0.01 mol dm-3).
  - K' 1, T 310.15 K, pH 7.4, rating B
L-alanine(aq) = D-alanine(aq)
  06ONO/YAN Method: chromatography.
  - K' 1, T 310.15 K, pH 9, rating B